TNPO2 (transportin 2)
Signalling relations curated in SPIKE. Organism: Homo sapiens.

- Interacts with: TCL1B (IP) [PMID 16169070]; PTP4A3 (Y2H) [PMID 17145710, 17353931]; PIK3CD (IP) [PMID 16169070]; NXF1 (IP) [PMID 16713569]